Regulon: LldR regulon
Species: Rhodoferax ferrireducens DSM 15236
Database: RegPrecise 3
Biological process: Lactate utilization
Effector: L-lactate
Regulator family: GntR/Others
Regulator locus tag: Rfer_0202
Regulog: LldR - Comamonadaceae
Regulator type: Transcription factor
Regulation mode: repressor
Size: 4 genes in 2 operons
Method: comparative genomics reconstruction; positions are relative to the first gene's start codon

Regulated operons:
- lldE-lldG-lldF. Site: TATTGGTATTACCAATT at -53 (score 5.7). Genes: lldE (Rfer_0201): L-lactate dehydrogenase, Fe-S oxidoreductase subunit LldE; lldG (Rfer_0200): L-lactate dehydrogenase, subunit LldG; lldF (Rfer_0199): L-lactate dehydrogenase, iron-sulfur cluster-binding subunit LldF.
- lldR. Site: AATTGGTCTTACCAATT at -26 (score 6.3). Genes: lldR (Rfer_0202): Lactate-responsive regulator LldR in Enterobacteria, GntR family.
